Cidoxepin hydrochloride (USAN)
KEGG drug D03491

[Properties]
Formula: C19H21NO. HCl
Exact mass: 315.1390
Mol weight: 315.83

[Efficacy]
Antidepressant

[Targets]
HRH1
SLC6A4 (HTT)
SLC6A2 (NAT1)

[Pathways of the targets]
Neuroactive ligand-receptor interaction (hsa04080)
Synaptic vesicle cycle (hsa04721)
Serotonergic synapse (hsa04726)
Inflammatory mediator regulation of TRP channels (hsa04750)

[Class]
Neuropsychiatric agent
DG01728  Tricyclic antidepressant

[Classification]
Drug groups > Neuropsychiatric agent > DG01728  Tricyclic antidepressant
Target-based classification of drugs > G Protein-coupled receptors > Rhodopsin family > Histamine > HRH1
Target-based classification of drugs > Transporters > Solute carrier family > SLC6 > SLC6A2 (NAT1)
Target-based classification of drugs > Transporters > Solute carrier family > SLC6 > SLC6A4 (HTT)

[Cross-references]
CAS: 25127-31-5
PubChem: 17397627
LigandBox: D03491
